Organism: Prochlorococcus marinus (strain MIT 9312)

Member: 1,4-dihydroxy-2-naphthoyl-CoA hydrolase, gene PMT9312_0175, UniProt Q31D08, EC 3.1.2.28
  1,4-dihydroxy-2-naphthoyl-CoA + H2O = 1,4-dihydroxy-2-naphthoate + CoA + H(+) [RHEA:26309]
  Function: Catalyzes the hydrolysis of 1,4-dihydroxy-2-naphthoyl-CoA (DHNA-CoA) to 1,4-dihydroxy-2-naphthoate (DHNA), a reaction involved in phylloquinone (vitamin K1) biosynthesis.
  Evidence for the pathway: by sequence model
Member: 2-succinyl-5-enolpyruvyl-6-hydroxy-3-cyclohexene-1-carboxylate synthase, gene menD (PMT9312_0607), UniProt Q31BS7, EC 2.2.1.9
  isochorismate + 2-oxoglutarate + H(+) = 5-enolpyruvoyl-6-hydroxy-2-succinyl-cyclohex-3-ene-1-carboxylate + CO2 [RHEA:25593]
  Cofactors: Mg(2+), Mn(2+), thiamine diphosphate
  Function: Catalyzes the thiamine diphosphate-dependent decarboxylation of 2-oxoglutarate and the subsequent addition of the resulting succinic semialdehyde-thiamine pyrophosphate anion to isochorismate to yield 2-succinyl-5-enolpyruvyl-6-hydroxy-3-cyclohexene-1-carboxylate (SEPHCHC).
  Evidence for the pathway: by sequence model

Pathway: phylloquinone biosynthesis (cofactor biosynthesis) in Prochlorococcus marinus (strain MIT 9312).
